uroporphyrinogen decarboxylase
Rhea reaction RHEA:19865 (part 2 of 2)

Enzyme classification: EC 4.1.1.37, uroporphyrinogen decarboxylase
Equation: uroporphyrinogen III + 4 H(+) = coproporphyrinogen III + 4 CO2
Left side:
- uroporphyrinogen III [uroporphyrinogen III(8−)]: CHEBI:57308; formula C40H36N4O16, charge -8; SMILES O=C([O-])CCc1c2[nH]c(c1CC(=O)[O-])Cc1[nH]c(c(CC(=O)[O-])c1CCC(=O)[O-])Cc1[nH]c(c(CC(=O)[O-])c1CCC(=O)[O-])Cc1[nH]c(c(CCC(=O)[O-])c1CC(=O)[O-])C2
- 4 x H(+) [hydron]: CHEBI:15378; formula H, charge 1; SMILES [H+]
Right side:
- coproporphyrinogen III [coproporphyrinogen III(4−)]: CHEBI:57309; formula C36H40N4O8, charge -4; SMILES Cc1c2[nH]c(c1CCC(=O)[O-])Cc1[nH]c(c(CCC(=O)[O-])c1C)Cc1[nH]c(c(CCC(=O)[O-])c1C)Cc1[nH]c(c(C)c1CCC(=O)[O-])C2
- 4 x CO2 [carbon dioxide]: CHEBI:16526; formula CO2, charge 0; SMILES O=C=O
Reaction SMILES (left to right): O=C([O-])CCC1=C2CC3=C(CCC(=O)[O-])C(CC(=O)[O-])=C(CC4=C(CC(=O)[O-])C(CCC(=O)[O-])=C(CC5=C(CC(=O)[O-])C(CCC(=O)[O-])=C(CC(=C1CC(=O)[O-])N2)N5)N4)N3.[H+].[H+].[H+].[H+]>>CC1=C2CC3=C(C)C(CCC(=O)[O-])=C(CC4=C(CCC(=O)[O-])C(C)=C(CC5=C(CCC(=O)[O-])C(C)=C(CC(=C1CCC(=O)[O-])N2)N5)N4)N3.O=C=O.O=C=O.O=C=O.O=C=O
Status: approved, chemically balanced.
Gene Ontology function: GO:0004853 uroporphyrinogen decarboxylase activity
Cross-references: Reactome R-HSA-189425.3; EcoCyc UROGENDECARBOX-RXN; MetaCyc UROGENDECARBOX-RXN; KEGG R03197

- Mycobacterium marinum (strain ATCC BAA-535 / M): hemE, Uroporphyrinogen decarboxylase (B2HM23; by sequence model)
- Mycobacterium sp. (strain JLS): hemE, Uroporphyrinogen decarboxylase (A3PYL0; by sequence model)
- Mycobacterium sp. (strain KMS): hemE, Uroporphyrinogen decarboxylase (A1UF48; by sequence model)
- Mycobacterium tuberculosis (strain ATCC 25177 / H37Ra): hemE, Uroporphyrinogen decarboxylase (A5U630; by sequence model)
- Mycobacterium tuberculosis (strain ATCC 25618 / H37Rv): hemE, Uroporphyrinogen decarboxylase (P9WFE1; by sequence model)
- Mycobacterium tuberculosis (strain CDC 1551 / Oshkosh): hemE, Uroporphyrinogen decarboxylase (P9WFE0; by sequence model)
- Mycobacterium ulcerans (strain Agy99): hemE, Uroporphyrinogen decarboxylase (A0PT34; by sequence model)
- Mycolicibacterium gilvum (strain PYR-GCK) (Mycobacterium gilvum (strain PYR-GCK)): hemE, Uroporphyrinogen decarboxylase (A4TCS1; by sequence model)
- Mycolicibacterium paratuberculosis (strain ATCC BAA-968 / K-10) (Mycobacterium paratuberculosis): hemE, Uroporphyrinogen decarboxylase (Q73W61; by sequence model)
- Mycolicibacterium smegmatis (strain ATCC 700084 / mc(2)155) (Mycobacterium smegmatis): hemE, Uroporphyrinogen decarboxylase (A0QW23; by sequence model)
- Mycolicibacterium vanbaalenii (strain DSM 7251 / JCM 13017 / BCRC 16820 / KCTC 9966 / NRRL B-24157 / PYR-1) (Mycobacterium vanbaalenii): hemE, Uroporphyrinogen decarboxylase (A1T7Z4; by sequence model)
- Myxococcus xanthus (strain DK1622): hemE, Uroporphyrinogen decarboxylase (Q1D1F0; by sequence model)
- Nautilia profundicola (strain ATCC BAA-1463 / DSM 18972 / AmH): hemE, Uroporphyrinogen decarboxylase (B9L8M1; by sequence model)
- Neisseria gonorrhoeae (strain ATCC 700825 / FA 1090): hemE, Uroporphyrinogen decarboxylase (Q5F9N1; by sequence model)
- Neisseria gonorrhoeae (strain NCCP11945): hemE, Uroporphyrinogen decarboxylase (B4RK59; by sequence model)
- Neisseria meningitidis serogroup A / serotype 4A (strain DSM 15465 / Z2491): hemE, Uroporphyrinogen decarboxylase (Q9JV52; by sequence model)
- Neisseria meningitidis serogroup B (strain ATCC BAA-335 / MC58): hemE, Uroporphyrinogen decarboxylase (Q9K041; by sequence model)
- Neisseria meningitidis serogroup C (strain 053442): hemE, Uroporphyrinogen decarboxylase (A9M3L2; by sequence model)
- Neisseria meningitidis serogroup C / serotype 2a (strain ATCC 700532 / DSM 15464 / FAM18): hemE, Uroporphyrinogen decarboxylase (A1KT40; by sequence model)
- Nicotiana tabacum (Common tobacco): DCUP, Uroporphyrinogen decarboxylase, chloroplastic (Q42967)
- Nitratiruptor sp. (strain SB155-2): hemE, Uroporphyrinogen decarboxylase (A6Q291; by sequence model)
- Nitrobacter hamburgensis (strain DSM 10229 / NCIMB 13809 / X14): hemE, Uroporphyrinogen decarboxylase (Q1QJ95; by sequence model)
- Nitrosococcus oceani (strain ATCC 19707 / BCRC 17464 / JCM 30415 / NCIMB 11848 / C-107): hemE, Uroporphyrinogen decarboxylase (Q3J6U6; by sequence model)
- Nitrosomonas europaea (strain ATCC 19718 / CIP 103999 / KCTC 2705 / NBRC 14298): hemE, Uroporphyrinogen decarboxylase (Q82X50; by sequence model)
- Nitrosomonas eutropha (strain DSM 101675 / C91 / Nm57): hemE, Uroporphyrinogen decarboxylase (Q0AIF1; by sequence model)
- Nitrosospira multiformis (strain ATCC 25196 / NCIMB 11849 / C 71): hemE, Uroporphyrinogen decarboxylase (Q2YB59; by sequence model)
- Nocardia farcinica (strain IFM 10152): hemE, Uroporphyrinogen decarboxylase (Q5YTA5; by sequence model)
- Nocardioides sp. (strain ATCC BAA-499 / JS614): hemE, Uroporphyrinogen decarboxylase (A1SMY9; by sequence model)
- Nostoc punctiforme (strain ATCC 29133 / PCC 73102): hemE, Uroporphyrinogen decarboxylase (B2J9R9; by sequence model)
- Nostoc sp. (strain PCC 7120 / SAG 25.82 / UTEX 2576): hemE, Uroporphyrinogen decarboxylase (Q8YQC4; by sequence model)
- Novosphingobium aromaticivorans (strain ATCC 700278 / DSM 12444 / CCUG 56034 / CIP 105152 / NBRC 16084 / F199): hemE, Uroporphyrinogen decarboxylase (Q2GC56; by sequence model)
- Oceanobacillus iheyensis (strain DSM 14371 / CIP 107618 / JCM 11309 / KCTC 3954 / HTE831): hemE, Uroporphyrinogen decarboxylase (Q8ERY0; by sequence model)
- Orientia tsutsugamushi (strain Boryong) (Rickettsia tsutsugamushi): hemE, Uroporphyrinogen decarboxylase (A5CDS4; by sequence model)
- Orientia tsutsugamushi (strain Ikeda) (Rickettsia tsutsugamushi): hemE, Uroporphyrinogen decarboxylase (B3CR66; by sequence model)
- Oryza sativa subsp. japonica (Rice): Os03g0337600, Uroporphyrinogen decarboxylase 2, chloroplastic (Q10LR9); Os01g0622300, Uroporphyrinogen decarboxylase 1, chloroplastic (Q9AXB0)
- Ovis aries (Sheep): UROD, Uroporphyrinogen decarboxylase (Q8HY31; physiological direction left-to-right; by similarity)
- Paraburkholderia phytofirmans (strain DSM 17436 / LMG 22146 / PsJN) (Burkholderia phytofirmans): hemE, Uroporphyrinogen decarboxylase (B2T7J6; by sequence model)
- Paraburkholderia xenovorans (strain LB400): hemE, Uroporphyrinogen decarboxylase (Q13SQ6; by sequence model)
- Paracidovorax citrulli (strain AAC00-1) (Acidovorax citrulli): hemE, Uroporphyrinogen decarboxylase (A1TVM0; by sequence model)
- Paracoccus denitrificans (strain Pd 1222): hemE, Uroporphyrinogen decarboxylase (A1B852; by sequence model)
- Paramagnetospirillum magneticum (strain ATCC 700264 / AMB-1) (Magnetospirillum magneticum): hemE, Uroporphyrinogen decarboxylase (Q2VYH1; by sequence model)
- Parasynechococcus marenigrum (strain WH8102): hemE, Uroporphyrinogen decarboxylase (Q7U645; by sequence model)
- Pasteurella multocida (strain Pm70): hemE, Uroporphyrinogen decarboxylase (P57964; by sequence model)
- Pectobacterium atrosepticum (strain SCRI 1043 / ATCC BAA-672) (Erwinia carotovora subsp. atroseptica): hemE, Uroporphyrinogen decarboxylase (Q6DAL7; by sequence model)
- Pectobacterium carotovorum subsp. carotovorum (strain PC1): hemE, Uroporphyrinogen decarboxylase (C6DHS9; by sequence model)
- Pelobacter propionicus (strain DSM 2379 / NBRC 103807 / OttBd1): hemE, Uroporphyrinogen decarboxylase (A1ALN0; by sequence model)
- Pelodictyon phaeoclathratiforme (strain DSM 5477 / BU-1): hemE, Uroporphyrinogen decarboxylase (B4SGD6; by sequence model)
- Phenylobacterium zucineum (strain HLK1): hemE, Uroporphyrinogen decarboxylase (B4RD11; by sequence model)
- Photobacterium profundum (strain SS9): hemE, Uroporphyrinogen decarboxylase (Q6LLW6; by sequence model)
- Photorhabdus laumondii subsp. laumondii (strain DSM 15139 / CIP 105565 / TT01) (Photorhabdus luminescens subsp. laumondii): hemE, Uroporphyrinogen decarboxylase (Q7N960; by sequence model)
- Picosynechococcus sp. (strain ATCC 27264 / PCC 7002 / PR-6) (Agmenellum quadruplicatum): hemE, Uroporphyrinogen decarboxylase (B1XIF6; by sequence model)
- Picrophilus torridus (strain ATCC 700027 / DSM 9790 / JCM 10055 / NBRC 100828 / KAW 2/3): hemE, Uroporphyrinogen decarboxylase (Q6KZ54; by sequence model)
- Polaromonas naphthalenivorans (strain CJ2): hemE, Uroporphyrinogen decarboxylase (A1VJ58; by sequence model)
- Polaromonas sp. (strain JS666 / ATCC BAA-500): hemE, Uroporphyrinogen decarboxylase (Q123Y6; by sequence model)
- Pongo abelii (Sumatran orangutan) (Pongo pygmaeus abelii): UROD, Uroporphyrinogen decarboxylase (Q5RDK5; physiological direction left-to-right; by similarity)
- Prochlorococcus marinus (strain AS9601): hemE, Uroporphyrinogen decarboxylase (A2BQ64; by sequence model)
- Prochlorococcus marinus (strain MIT 9211): hemE, Uroporphyrinogen decarboxylase (A9BAY8; by sequence model)
- Prochlorococcus marinus (strain MIT 9215): hemE, Uroporphyrinogen decarboxylase (A8G3U9; by sequence model)
- Prochlorococcus marinus (strain MIT 9301): hemE, Uroporphyrinogen decarboxylase (A3PBV7; by sequence model)
- Prochlorococcus marinus (strain MIT 9303): hemE, Uroporphyrinogen decarboxylase (A2CAR8; by sequence model)
- Prochlorococcus marinus (strain MIT 9312): hemE, Uroporphyrinogen decarboxylase (Q31BV1; by sequence model)
- Prochlorococcus marinus (strain MIT 9313): hemE, Uroporphyrinogen decarboxylase (Q7V8B4; by sequence model)
- Prochlorococcus marinus (strain MIT 9515): hemE, Uroporphyrinogen decarboxylase (A2BVP6; by sequence model)
- Prochlorococcus marinus (strain NATL1A): hemE, Uroporphyrinogen decarboxylase (A2C141; by sequence model)
- Prochlorococcus marinus (strain NATL2A): hemE, Uroporphyrinogen decarboxylase (Q46LW7; by sequence model)
- Prochlorococcus marinus (strain SARG / CCMP1375 / SS120): hemE, Uroporphyrinogen decarboxylase (Q7VBL3; by sequence model)
- Prochlorococcus marinus subsp. pastoris (strain CCMP1986 / NIES-2087 / MED4): hemE, Uroporphyrinogen decarboxylase (Q7V2A0; by sequence model)
- Prosthecochloris aestuarii (strain DSM 271 / SK 413): hemE, Uroporphyrinogen decarboxylase (B4S3W2; by sequence model)
- Proteus mirabilis (strain HI4320): hemE, Uroporphyrinogen decarboxylase (B4EYT8; by sequence model)
- Protochlamydia amoebophila (strain UWE25): hemE, Uroporphyrinogen decarboxylase (Q6MB12; by sequence model)
- Pseudoalteromonas atlantica (strain T6c / ATCC BAA-1087): hemE, Uroporphyrinogen decarboxylase (Q15ZB1; by sequence model)
- Pseudoalteromonas translucida (strain TAC 125): hemE, Uroporphyrinogen decarboxylase (Q3IJU2; by sequence model)
- Pseudomonas aeruginosa (strain ATCC 15692 / DSM 22644 / CIP 104116 / JCM 14847 / LMG 12228 / 1C / PRS 101 / PAO1): hemE, Uroporphyrinogen decarboxylase (P95458; by sequence model)
- Pseudomonas aeruginosa (strain LESB58): hemE, Uroporphyrinogen decarboxylase (B7V3C7; by sequence model)
- Pseudomonas aeruginosa (strain UCBPP-PA14): hemE, Uroporphyrinogen decarboxylase (Q02EY3; by sequence model)
- Pseudomonas entomophila (strain DSM 28517 / CCUG 61470 / CECT 7985 / L48): hemE, Uroporphyrinogen decarboxylase (Q1IGA3; by sequence model)
- Pseudomonas fluorescens (strain ATCC BAA-477 / NRRL B-23932 / Pf-5): hemE, Uroporphyrinogen decarboxylase (Q4KJI4; by sequence model)
- Pseudomonas fluorescens (strain Pf0-1): hemE, Uroporphyrinogen decarboxylase (Q3KJ97; by sequence model)
- Pseudomonas fluorescens (strain SBW25): hemE, Uroporphyrinogen decarboxylase (C3KBH3; by sequence model)
- Pseudomonas paraeruginosa (strain DSM 24068 / PA7) (Pseudomonas aeruginosa (strain PA7)): hemE, Uroporphyrinogen decarboxylase (A6VDF5; by sequence model)
- Pseudomonas putida (strain ATCC 47054 / DSM 6125 / CFBP 8728 / NCIMB 11950 / KT2440): hemE, Uroporphyrinogen decarboxylase (Q88CV6; by sequence model)
- Pseudomonas putida (strain ATCC 700007 / DSM 6899 / JCM 31910 / BCRC 17059 / LMG 24140 / F1): hemE, Uroporphyrinogen decarboxylase (A5WAA7; by sequence model)
- Pseudomonas putida (strain GB-1): hemE, Uroporphyrinogen decarboxylase (B0KN28; by sequence model)
- Pseudomonas putida (strain W619): hemE, Uroporphyrinogen decarboxylase (B1J2J9; by sequence model)
- Pseudomonas savastanoi pv. phaseolicola (strain 1448A / Race 6) (Pseudomonas syringae pv. phaseolicola (strain 1448A / Race 6)): hemE, Uroporphyrinogen decarboxylase (Q48PG2; by sequence model)
- Pseudomonas syringae pv. syringae (strain B728a): hemE, Uroporphyrinogen decarboxylase (Q4ZZD8; by sequence model)
- Pseudomonas syringae pv. tomato (strain ATCC BAA-871 / DC3000): hemE, Uroporphyrinogen decarboxylase (Q87V23; by sequence model)
- Psychrobacter arcticus (strain DSM 17307 / VKM B-2377 / 273-4): hemE, Uroporphyrinogen decarboxylase (Q4FRK8; by sequence model)
- Psychrobacter cryohalolentis (strain ATCC BAA-1226 / DSM 17306 / VKM B-2378 / K5): hemE, Uroporphyrinogen decarboxylase (Q1QA45; by sequence model)
- Psychrobacter sp. (strain PRwf-1): hemE, Uroporphyrinogen decarboxylase (A5WFU9; by sequence model)
- Psychromonas ingrahamii (strain DSM 17664 / CCUG 51855 / 37): hemE, Uroporphyrinogen decarboxylase (A1SZJ4; by sequence model)
- Ralstonia nicotianae (strain ATCC BAA-1114 / GMI1000) (Ralstonia solanacearum): hemE, Uroporphyrinogen decarboxylase (Q8XU90; by sequence model)
- Ralstonia pickettii (strain 12J): hemE, Uroporphyrinogen decarboxylase (B2UGT5; by sequence model)
- Rattus norvegicus (Rat): Urod, Uroporphyrinogen decarboxylase (P32362; physiological direction left-to-right; by similarity)
- Rhizobium johnstonii (strain DSM 114642 / LMG 32736 / 3841) (Rhizobium leguminosarum bv. viciae): hemE, Uroporphyrinogen decarboxylase (Q1MA15; by sequence model)
- Rhizorhabdus wittichii (strain DSM 6014 / CCUG 31198 / JCM 15750 / NBRC 105917 / EY 4224 / RW1) (Sphingomonas wittichii): hemE, Uroporphyrinogen decarboxylase (A5VA70; by sequence model)
- Rhodobacter capsulatus (Rhodopseudomonas capsulata): hemE, Uroporphyrinogen decarboxylase (P42503; by sequence model)
- Rhodococcus erythropolis (strain PR4 / NBRC 100887): hemE, Uroporphyrinogen decarboxylase (C0ZYX0; by sequence model)
- Rhodococcus jostii (strain RHA1): hemE, Uroporphyrinogen decarboxylase (Q0S1F6; by sequence model)
- Rhodococcus opacus (strain B4): hemE, Uroporphyrinogen decarboxylase (C1B4A1; by sequence model)
- Rhodopseudomonas palustris (strain BisA53): hemE, Uroporphyrinogen decarboxylase (Q07S20; by sequence model)
- Rhodopseudomonas palustris (strain BisB5): hemE, Uroporphyrinogen decarboxylase (Q132J9; by sequence model)
- Rhodopseudomonas palustris (strain HaA2): hemE, Uroporphyrinogen decarboxylase (Q2ISV3; by sequence model)
- Rhodospirillum rubrum (strain ATCC 11170 / ATH 1.1.1 / DSM 467 / LMG 4362 / NCIMB 8255 / S1): hemE, Uroporphyrinogen decarboxylase (Q2RN85; by sequence model)
- Rickettsia africae (strain ESF-5): hemE, Uroporphyrinogen decarboxylase (C3PM28; by sequence model)
- Rickettsia akari (strain Hartford): hemE, Uroporphyrinogen decarboxylase (A8GQC1; by sequence model)
- Rickettsia bellii (strain OSU 85-389): hemE, Uroporphyrinogen decarboxylase (A8GYD8; by sequence model)
- Rickettsia bellii (strain RML369-C): hemE, Uroporphyrinogen decarboxylase (Q1RGK4; by sequence model)
- Rickettsia canadensis (strain McKiel): hemE, Uroporphyrinogen decarboxylase (A8F0B3; by sequence model)
- Rickettsia conorii (strain ATCC VR-613 / Malish 7): hemE, Uroporphyrinogen decarboxylase (Q92FV3; by sequence model)
- Rickettsia felis (strain ATCC VR-1525 / URRWXCal2) (Rickettsia azadi): hemE, Uroporphyrinogen decarboxylase (Q4UJN8; by sequence model)
- Rickettsia massiliae (strain Mtu5): hemE, Uroporphyrinogen decarboxylase (A8F331; by sequence model)
- Rickettsia peacockii (strain Rustic): hemE, Uroporphyrinogen decarboxylase (C4K2Z1; by sequence model)
- Rickettsia prowazekii (strain Madrid E): hemE, Uroporphyrinogen decarboxylase (Q9ZC83; by sequence model)
- Rickettsia rickettsii (strain Iowa): hemE, Uroporphyrinogen decarboxylase (B0BVQ6; by sequence model)
- Rickettsia rickettsii (strain Sheila Smith): hemE, Uroporphyrinogen decarboxylase (A8GU66; by sequence model)
- Rickettsia typhi (strain ATCC VR-144 / Wilmington): hemE, Uroporphyrinogen decarboxylase (Q68VM8; by sequence model)
- Roseiflexus castenholzii (strain DSM 13941 / HLO8): hemE, Uroporphyrinogen decarboxylase (A7NKU6; by sequence model)
- Roseiflexus sp. (strain RS-1): hemE, Uroporphyrinogen decarboxylase (A5UU35; by sequence model)
- Roseobacter denitrificans (strain ATCC 33942 / OCh 114) (Erythrobacter sp. (strain OCh 114)) (Roseobacter denitrificans): hemE, Uroporphyrinogen decarboxylase (Q16AR3; by sequence model)
- Ruegeria pomeroyi (strain ATCC 700808 / DSM 15171 / DSS-3) (Silicibacter pomeroyi): hemE, Uroporphyrinogen decarboxylase (Q5LMB5; by sequence model)
- Ruegeria sp. (strain TM1040) (Silicibacter sp.): hemE, Uroporphyrinogen decarboxylase (Q1GDK6; by sequence model)
- Ruthia magnifica subsp. Calyptogena magnifica: hemE, Uroporphyrinogen decarboxylase (A1AXS4; by sequence model)
- Saccharophagus degradans (strain 2-40 / ATCC 43961 / DSM 17024): hemE, Uroporphyrinogen decarboxylase (Q21H88; by sequence model)
- Saccharopolyspora erythraea (strain ATCC 11635 / DSM 40517 / JCM 4748 / NBRC 13426 / NCIMB 8594 / NRRL 2338): hemE, Uroporphyrinogen decarboxylase (A4FAS3; by sequence model)
- Salinibacter ruber (strain DSM 13855 / M31): hemE, Uroporphyrinogen decarboxylase (Q2S1W0; by sequence model)
- Salinispora tropica (strain ATCC BAA-916 / DSM 44818 / JCM 13857 / NBRC 105044 / CNB-440): hemE, Uroporphyrinogen decarboxylase (A4X548; by sequence model)
- Salmonella agona (strain SL483): hemE, Uroporphyrinogen decarboxylase (B5F1I0; by sequence model)
- Salmonella arizonae (strain ATCC BAA-731 / CDC346-86 / RSK2980): hemE, Uroporphyrinogen decarboxylase (A9MHD2; by sequence model)
- Salmonella choleraesuis (strain SC-B67): hemE, Uroporphyrinogen decarboxylase (Q57H58; by sequence model)
- Salmonella dublin (strain CT_02021853): hemE, Uroporphyrinogen decarboxylase (B5FQL2; by sequence model)
- Salmonella enteritidis PT4 (strain P125109): hemE, Uroporphyrinogen decarboxylase (B5QYF2; by sequence model)
- Salmonella gallinarum (strain 287/91 / NCTC 13346): hemE, Uroporphyrinogen decarboxylase (B5RFI7; by sequence model)
- Salmonella heidelberg (strain SL476): hemE, Uroporphyrinogen decarboxylase (B4TCT6; by sequence model)
- Salmonella newport (strain SL254): hemE, Uroporphyrinogen decarboxylase (B4T0Z9; by sequence model)
- Salmonella paratyphi A (strain AKU_12601): hemE, Uroporphyrinogen decarboxylase (B5BJR6; by sequence model)
- Salmonella paratyphi A (strain ATCC 9150 / SARB42): hemE, Uroporphyrinogen decarboxylase (Q5PKA3; by sequence model)
- Salmonella paratyphi B (strain ATCC BAA-1250 / SPB7): hemE, Uroporphyrinogen decarboxylase (A9N0K9; by sequence model)
- Salmonella paratyphi C (strain RKS4594): hemE, Uroporphyrinogen decarboxylase (C0Q2S9; by sequence model)
- Salmonella schwarzengrund (strain CVM19633): hemE, Uroporphyrinogen decarboxylase (B4TQK7; by sequence model)
- Salmonella typhi: hemE, Uroporphyrinogen decarboxylase (Q8Z329; by sequence model)
- Salmonella typhimurium (strain LT2 / SGSC1412 / ATCC 700720): hemE, Uroporphyrinogen decarboxylase (Q9L9I4; by sequence model)
- Schizosaccharomyces pombe (strain 972 / ATCC 24843) (Fission yeast): hem12, Uroporphyrinogen decarboxylase (Q9USJ5; by similarity)
- Serratia proteamaculans (strain 568): hemE, Uroporphyrinogen decarboxylase (A8G8F7; by sequence model)
- Shewanella amazonensis (strain ATCC BAA-1098 / SB2B): hemE, Uroporphyrinogen decarboxylase (A1S2J2; by sequence model)
- Shewanella baltica (strain OS155 / ATCC BAA-1091): hemE, Uroporphyrinogen decarboxylase (A3CZN2; by sequence model)
- Shewanella baltica (strain OS185): hemE, Uroporphyrinogen decarboxylase (A6WTA5; by sequence model)
- Shewanella baltica (strain OS195): hemE, Uroporphyrinogen decarboxylase (A9L5A8; by sequence model)
- Shewanella baltica (strain OS223): hemE, Uroporphyrinogen decarboxylase (B8E642; by sequence model)
- Shewanella denitrificans (strain OS217 / ATCC BAA-1090 / DSM 15013): hemE, Uroporphyrinogen decarboxylase (Q12S16; by sequence model)
- Shewanella frigidimarina (strain NCIMB 400): hemE, Uroporphyrinogen decarboxylase (Q088H1; by sequence model)
- Shewanella halifaxensis (strain HAW-EB4): hemE, Uroporphyrinogen decarboxylase (B0TR87; by sequence model)
- Shewanella loihica (strain ATCC BAA-1088 / PV-4): hemE, Uroporphyrinogen decarboxylase (A3QIJ0; by sequence model)
- Shewanella oneidensis (strain ATCC 700550 / JCM 31522 / CIP 106686 / LMG 19005 / NCIMB 14063 / MR-1): hemE, Uroporphyrinogen decarboxylase (Q8EJM8; by sequence model)
- Shewanella pealeana (strain ATCC 700345 / ANG-SQ1): hemE, Uroporphyrinogen decarboxylase (A8GZL8; by sequence model)
- Shewanella piezotolerans (strain WP3 / JCM 13877): hemE, Uroporphyrinogen decarboxylase (B8CTX5; by sequence model)
- Shewanella putrefaciens (strain CN-32 / ATCC BAA-453): hemE, Uroporphyrinogen decarboxylase (A4YAY4; by sequence model)
- Shewanella sediminis (strain HAW-EB3): hemE, Uroporphyrinogen decarboxylase (A8FQD0; by sequence model)
- Shewanella sp. (strain ANA-3): hemE, Uroporphyrinogen decarboxylase (A0KSA9; by sequence model)
- Shewanella sp. (strain MR-4): hemE, Uroporphyrinogen decarboxylase (Q0HN48; by sequence model)
- Shewanella sp. (strain MR-7): hemE, Uroporphyrinogen decarboxylase (Q0HQN5; by sequence model)
- Shewanella sp. (strain W3-18-1): hemE, Uroporphyrinogen decarboxylase (A1RFE3; by sequence model)
- Shewanella woodyi (strain ATCC 51908 / MS32): hemE, Uroporphyrinogen decarboxylase (B1KN91; by sequence model)
- Shigella boydii serotype 18 (strain CDC 3083-94 / BS512): hemE, Uroporphyrinogen decarboxylase (B2TWI4; by sequence model)
- Shigella boydii serotype 4 (strain Sb227): hemE, Uroporphyrinogen decarboxylase (Q31U00; by sequence model)
- Shigella dysenteriae serotype 1 (strain Sd197): hemE, Uroporphyrinogen decarboxylase (Q32AH0; by sequence model)
- Shigella flexneri: hemE, Uroporphyrinogen decarboxylase (Q83PB7; by sequence model)
- Shigella flexneri serotype 5b (strain 8401): hemE, Uroporphyrinogen decarboxylase (Q0SY03; by sequence model)
- Shigella sonnei (strain Ss046): hemE, Uroporphyrinogen decarboxylase (Q3YUY7; by sequence model)
- Sinorhizobium fredii (strain NBRC 101917 / NGR234): hemE, Uroporphyrinogen decarboxylase (C3MB70; by sequence model)
- Sinorhizobium medicae (strain WSM419) (Ensifer medicae): hemE, Uroporphyrinogen decarboxylase (A6UEF2; by sequence model)
- Sodalis glossinidius (strain morsitans): hemE, Uroporphyrinogen decarboxylase (Q2NWR2; by sequence model)
- Solibacter usitatus (strain Ellin6076): hemE, Uroporphyrinogen decarboxylase (Q01W10; by sequence model)
- Sorangium cellulosum (strain So ce56) (Polyangium cellulosum (strain So ce56)): hemE, Uroporphyrinogen decarboxylase (A9FZW7; by sequence model)
- Sphingopyxis alaskensis (strain DSM 13593 / LMG 18877 / RB2256) (Sphingomonas alaskensis): hemE, Uroporphyrinogen decarboxylase (Q1GP74; by sequence model)
- Staphylococcus aureus (strain COL): hemE, Uroporphyrinogen decarboxylase (Q5HEU2; by sequence model)
- Staphylococcus aureus (strain JH1): hemE, Uroporphyrinogen decarboxylase (A6U2T7; by sequence model)
- Staphylococcus aureus (strain JH9): hemE, Uroporphyrinogen decarboxylase (A5ITZ9; by sequence model)
- Staphylococcus aureus (strain MRSA252): hemE, Uroporphyrinogen decarboxylase (Q6GFM3; by sequence model)
- Staphylococcus aureus (strain MSSA476): hemE, Uroporphyrinogen decarboxylase (Q6G8A2; by sequence model)
- Staphylococcus aureus (strain MW2): hemE, Uroporphyrinogen decarboxylase (P67421; by sequence model)
- Staphylococcus aureus (strain Mu3 / ATCC 700698): hemE, Uroporphyrinogen decarboxylase (A7X3T8; by sequence model)
- Staphylococcus aureus (strain Mu50 / ATCC 700699): hemE, Uroporphyrinogen decarboxylase (P67419; by sequence model)
- Staphylococcus aureus (strain N315): hemE, Uroporphyrinogen decarboxylase (P67420; by sequence model)
- Staphylococcus aureus (strain NCTC 8325 / PS 47): hemE, Uroporphyrinogen decarboxylase (Q2FXA3; by sequence model)
- Staphylococcus aureus (strain Newman): hemE, Uroporphyrinogen decarboxylase (A6QI15; by sequence model)
- Staphylococcus aureus (strain USA300 / TCH1516): hemE, Uroporphyrinogen decarboxylase (A8YY02; by sequence model)
- Staphylococcus aureus (strain USA300): hemE, Uroporphyrinogen decarboxylase (Q2FFR2; by sequence model)
- Staphylococcus aureus (strain bovine RF122 / ET3-1): hemE, Uroporphyrinogen decarboxylase (Q2YU05; by sequence model)
- Staphylococcus carnosus (strain TM300): hemE, Uroporphyrinogen decarboxylase (B9DN00; by sequence model)
- Staphylococcus epidermidis (strain ATCC 12228 / FDA PCI 1200): hemE, Uroporphyrinogen decarboxylase (Q8CNS0; by sequence model)
- Staphylococcus epidermidis (strain ATCC 35984 / DSM 28319 / BCRC 17069 / CCUG 31568 / BM 3577 / RP62A): hemE, Uroporphyrinogen decarboxylase (Q5HNA4; by sequence model)
- Staphylococcus haemolyticus (strain JCSC1435): hemE, Uroporphyrinogen decarboxylase (Q4L7D8; by sequence model)
- Staphylococcus saprophyticus subsp. saprophyticus (strain ATCC 15305 / DSM 20229 / NCIMB 8711 / NCTC 7292 / S-41): hemE, Uroporphyrinogen decarboxylase (Q49YM7; by sequence model)
- Streptomyces avermitilis (strain ATCC 31267 / DSM 46492 / JCM 5070 / NBRC 14893 / NCIMB 12804 / NRRL 8165 / MA-4680): hemE, Uroporphyrinogen decarboxylase (Q82KY4; by sequence model)
- Streptomyces coelicolor (strain ATCC BAA-471 / A3(2) / M145): hemE, Uroporphyrinogen decarboxylase (O69861; by sequence model)
- Streptomyces griseus subsp. griseus (strain JCM 4626 / CBS 651.72 / NBRC 13350 / KCC S-0626 / ISP 5235): hemE, Uroporphyrinogen decarboxylase (B1VWH6; by sequence model)
- Sulfurimonas denitrificans (strain ATCC 33889 / DSM 1251) (Thiomicrospira denitrificans (strain ATCC 33889 / DSM 1251)): hemE, Uroporphyrinogen decarboxylase (Q30SW8; by sequence model)
- Sulfurovum sp. (strain NBC37-1): hemE, Uroporphyrinogen decarboxylase (A6QAQ4; by sequence model)
- Synechococcus elongatus (strain ATCC 33912 / PCC 7942 / FACHB-805) (Anacystis nidulans R2): hemE, Uroporphyrinogen decarboxylase (P16891; by sequence model)
- Synechococcus sp. (strain ATCC 27144 / PCC 6301 / SAUG 1402/1) (Anacystis nidulans): hemE, Uroporphyrinogen decarboxylase (Q5N4W6; by sequence model)
- Synechococcus sp. (strain CC9311): hemE, Uroporphyrinogen decarboxylase (Q0I8Y1; by sequence model)
- Synechococcus sp. (strain CC9605): hemE, Uroporphyrinogen decarboxylase (Q3AKV7; by sequence model)
- Synechococcus sp. (strain CC9902): hemE, Uroporphyrinogen decarboxylase (Q3AYE3; by sequence model)
- Synechococcus sp. (strain JA-2-3B'a(2-13)) (Cyanobacteria bacterium Yellowstone B-Prime): hemE, Uroporphyrinogen decarboxylase (Q2JKH3; by sequence model)
- Synechococcus sp. (strain JA-3-3Ab) (Cyanobacteria bacterium Yellowstone A-Prime): hemE, Uroporphyrinogen decarboxylase (Q2JX97; by sequence model)
- Synechococcus sp. (strain RCC307): hemE, Uroporphyrinogen decarboxylase (A5GSG3; by sequence model)
- Synechococcus sp. (strain WH7803): hemE, Uroporphyrinogen decarboxylase (A5GJR6; by sequence model)
- Synechocystis sp. (strain ATCC 27184 / PCC 6803 / Kazusa): hemE, Uroporphyrinogen decarboxylase (P54224; by sequence model)
- Syntrophotalea carbinolica (strain DSM 2380 / NBRC 103641 / GraBd1) (Pelobacter carbinolicus): hemE, Uroporphyrinogen decarboxylase (Q3A6H9; by sequence model)
- Teredinibacter turnerae (strain ATCC 39867 / T7901): hemE, Uroporphyrinogen decarboxylase (C5BRJ3; by sequence model)
- Thermobifida fusca (strain YX): hemE, Uroporphyrinogen decarboxylase (Q47NN7; by sequence model)
- Thermodesulfovibrio yellowstonii (strain ATCC 51303 / DSM 11347 / YP87): hemE, Uroporphyrinogen decarboxylase (B5YK82; by sequence model)
- Thermoplasma acidophilum (strain ATCC 25905 / DSM 1728 / JCM 9062 / NBRC 15155 / AMRC-C165): hemE, Uroporphyrinogen decarboxylase (Q9HLB9; by sequence model)
- Thermosynechococcus vestitus (strain NIES-2133 / IAM M-273 / BP-1): hemE, Uroporphyrinogen decarboxylase (Q8DKW0; by sequence model)
- Thermus thermophilus (strain ATCC 27634 / DSM 579 / HB8): hemE, Uroporphyrinogen decarboxylase (Q5SKP2; by sequence model)
- Thermus thermophilus (strain ATCC BAA-163 / DSM 7039 / HB27): hemE, Uroporphyrinogen decarboxylase (Q72L31; by sequence model)
- Thioalkalivibrio sulfidiphilus (strain HL-EbGR7): hemE, Uroporphyrinogen decarboxylase (B8GPU3; by sequence model)
- Tolumonas auensis (strain DSM 9187 / NBRC 110442 / TA 4): hemE, Uroporphyrinogen decarboxylase (C4LAY4; by sequence model)
- Trichlorobacter lovleyi (strain ATCC BAA-1151 / DSM 17278 / SZ) (Geobacter lovleyi): hemE, Uroporphyrinogen decarboxylase (B3EAR8; by sequence model)
- Trichodesmium erythraeum (strain IMS101): hemE, Uroporphyrinogen decarboxylase (Q114U6; by sequence model)
- Trichormus variabilis (strain ATCC 29413 / PCC 7937) (Anabaena variabilis): hemE, Uroporphyrinogen decarboxylase (Q3MC76; by sequence model)
- Tropheryma whipplei (strain TW08/27) (Whipple's bacillus): hemE, Uroporphyrinogen decarboxylase (Q83H92; by sequence model)
- Tropheryma whipplei (strain Twist) (Whipple's bacillus): hemE, Uroporphyrinogen decarboxylase (Q83FJ0; by sequence model)
- Variovorax paradoxus (strain S110): hemE, Uroporphyrinogen decarboxylase (C5CLI6; by sequence model)
- Verminephrobacter eiseniae (strain EF01-2): hemE, Uroporphyrinogen decarboxylase (A1WDU6; by sequence model)
- Vesicomyosocius okutanii subsp. Calyptogena okutanii (strain HA): hemE, Uroporphyrinogen decarboxylase (A5CVK5; by sequence model)
- Vibrio campbellii (strain ATCC BAA-1116): hemE, Uroporphyrinogen decarboxylase (A7N075; by sequence model)
- Vibrio cholerae serotype O1 (strain ATCC 39315 / El Tor Inaba N16961): hemE, Uroporphyrinogen decarboxylase (Q9KV26; by sequence model)
- Vibrio cholerae serotype O1 (strain ATCC 39541 / Classical Ogawa 395 / O395): hemE, Uroporphyrinogen decarboxylase (A5F3N0; by sequence model)
- Vibrio parahaemolyticus serotype O3:K6 (strain RIMD 2210633): hemE, Uroporphyrinogen decarboxylase (Q87KR0; by sequence model)
- Vibrio vulnificus (strain CMCP6): hemE, Uroporphyrinogen decarboxylase (Q8DD14; by sequence model)
- Vibrio vulnificus (strain YJ016): hemE, Uroporphyrinogen decarboxylase (Q7MGS7; by sequence model)
- Wigglesworthia glossinidia brevipalpis: hemE, Uroporphyrinogen decarboxylase (Q8CWI5; by sequence model)
- Wolbachia pipientis subsp. Culex pipiens (strain wPip): hemE, Uroporphyrinogen decarboxylase (B3CM33; by sequence model)
- Wolbachia pipientis wMel: hemE, Uroporphyrinogen decarboxylase (Q73GC9; by sequence model)
- Wolbachia sp. subsp. Brugia malayi (strain TRS): hemE, Uroporphyrinogen decarboxylase (Q5GTT1; by sequence model)
- Wolbachia sp. subsp. Drosophila simulans (strain wRi): hemE, Uroporphyrinogen decarboxylase (C0R449; by sequence model)
- Wolinella succinogenes (strain ATCC 29543 / DSM 1740 / CCUG 13145 / JCM 31913 / LMG 7466 / NCTC 11488 / FDC 602W) (Vibrio succinogenes): hemE, Uroporphyrinogen decarboxylase (Q7MAA5; by sequence model)
- Xanthomonas campestris pv. campestris (strain 8004): hemE, Uroporphyrinogen decarboxylase (Q4UX89; by sequence model)
- Xanthomonas campestris pv. campestris (strain ATCC 33913 / DSM 3586 / NCPPB 528 / LMG 568 / P 25): hemE, Uroporphyrinogen decarboxylase (Q8P6X1; by sequence model)
- Xanthomonas campestris pv. campestris (strain B100): hemE, Uroporphyrinogen decarboxylase (B0RQC7; by sequence model)
- Xanthomonas citri pv. citri (strain 306): hemE, Uroporphyrinogen decarboxylase (Q8PI85; by sequence model)
- Xanthomonas euvesicatoria pv. vesicatoria (strain 85-10) (Xanthomonas campestris pv. vesicatoria): hemE, Uroporphyrinogen decarboxylase (Q3BQR9; by sequence model)
- Xanthomonas oryzae pv. oryzae (strain KACC10331 / KXO85): hemE, Uroporphyrinogen decarboxylase (Q5H3H5; by sequence model)
- Xanthomonas oryzae pv. oryzae (strain MAFF 311018): hemE, Uroporphyrinogen decarboxylase (Q2P6D1; by sequence model)
- Xanthomonas oryzae pv. oryzae (strain PXO99A): hemE, Uroporphyrinogen decarboxylase (B2SKP7; by sequence model)
- Xylella fastidiosa (strain 9a5c): hemE, Uroporphyrinogen decarboxylase (Q9PDP7; by sequence model)
- Xylella fastidiosa (strain M12): hemE, Uroporphyrinogen decarboxylase (B0U6C5; by sequence model)
- Xylella fastidiosa (strain M23): hemE, Uroporphyrinogen decarboxylase (B2I9F9; by sequence model)
- Xylella fastidiosa (strain Temecula1 / ATCC 700964): hemE, Uroporphyrinogen decarboxylase (Q87DV0; by sequence model)
- Yersinia enterocolitica serotype O:8 / biotype 1B (strain NCTC 13174 / 8081): hemE, Uroporphyrinogen decarboxylase (A1JIJ1; by sequence model)
- Yersinia pestis: hemE, Uroporphyrinogen decarboxylase (Q8ZAQ7; by sequence model)
- Yersinia pestis (strain Pestoides F): hemE, Uroporphyrinogen decarboxylase (A4TS20; by sequence model)
- Yersinia pestis bv. Antiqua (strain Angola): hemE, Uroporphyrinogen decarboxylase (A9R8D5; by sequence model)
- Yersinia pestis bv. Antiqua (strain Antiqua): hemE, Uroporphyrinogen decarboxylase (Q1C1V3; by sequence model)
- Yersinia pestis bv. Antiqua (strain Nepal516): hemE, Uroporphyrinogen decarboxylase (Q1CN66; by sequence model)
- Yersinia pseudotuberculosis serotype I (strain IP32953): hemE, Uroporphyrinogen decarboxylase (Q66FP1; by sequence model)
- Yersinia pseudotuberculosis serotype IB (strain PB1/+): hemE, Uroporphyrinogen decarboxylase (B2K124; by sequence model)
- Yersinia pseudotuberculosis serotype O:1b (strain IP 31758): hemE, Uroporphyrinogen decarboxylase (A7FNH2; by sequence model)
- Yersinia pseudotuberculosis serotype O:3 (strain YPIII): hemE, Uroporphyrinogen decarboxylase (B1JJL0; by sequence model)
- Zea mays (Maize): LES22, Uroporphyrinogen decarboxylase, chloroplastic (O81220)

Literature: PMID:4984554, PMID:13549492
